EC 2.7.1.191: protein-N(pi)-phosphohistidine--D-mannose phosphotransferase

Reaction catalysed:
- D-mannose(out) + N(pros)-phospho-L-histidyl-[protein] = D-mannose 6-phosphate(in) + L-histidyl-[protein]
Other names: mannose PTS permease
Comments:
- This enzyme is a component (known as enzyme II) of a phosphoenolpyruvate (PEP)-dependent, sugar transporting phosphotransferase system (PTS).
- The system, which is found only in prokaryotes, simultaneously transports its substrate from the periplasm or extracellular space into the cytoplasm and phosphorylates it.
- The phosphate donor, which is shared among the different systems, is a phospho-carrier protein of low molecular mass that has been phosphorylated by EC 2.7.3.9.
- Enzyme II, on the other hand, is specific for a particular substrate, although in some cases alternative substrates can be transported with lower efficiency.
- The reaction involves a successive transfer of the phosphate group to several amino acids within the enzyme before the final transfer to the substrate.
- Formerly EC 2.7.1.69.
Class: Transferases (EC 2.-.-.-) > Transferring phosphorus-containing groups (EC 2.7.-.-) > Phosphotransferases with an alcohol group as acceptor (EC 2.7.1.-)
Rhea reactions: D-mannose(out) + N(pros)-phospho-L-histidyl-[protein] = D-mannose 6-phosphate(in) + L-histidyl-[protein] (RHEA:49232)

Swiss-Prot proteins (8 in 7 organisms):
- Bacillus subtilis (strain 168): manR (O31644), manP (O31645)
- Corynebacterium glutamicum (strain ATCC 13032 / DSM 20300 / JCM 1318 / BCRC 11384 / CCUG 27702 / LMG 3730 / NBRC 12168 / NCIMB 10025 / NRRL B-2784 / 534): ptsM (Q46072)
- Escherichia coli (strain K12): manX (P69797)
- Escherichia coli O157:H7: manX (P69799)
- Escherichia coli O6:H1 (strain CFT073 / ATCC 700928 / UPEC): manX (P69798)
- Shigella flexneri: manX (P69800)
- Streptococcus pyogenes serotype M6 (strain ATCC BAA-946 / MGAS10394): manX (Q5XAF5)
